(4E,8E)-10-(4-hydroxy-6-methoxy-7-methyl-3-oxo-1,3-dihydro-2-benzofuran-5-yl)-3-oxo-4,8-dimethyldeca-4,8-dienoyl-CoA (cpd39365) in ModelSEED biochemistry

formula C43H56N7O22P3S, charge -4; SMILES COc1c(C)c2c(c(O)c1C/C=C(\C)CC/C=C(\C)C(=O)CC(=O)SCCNC(=O)CCNC(=O)[C@H](O)C(C)(C)COP(=O)([O-])OP(=O)([O-])OC[C@H]1O[C@@H](n3cnc4c(N)ncnc43)[C@H](O)[C@@H]1OP(=O)([O-])[O-])C(=O)OC2; InChIKey YEAMCDUFAYUNPX-GUJHICRLSA-J

Synonyms: 3-oxo-MFDHMP-3C-CoA(4-); 4-[3-oxo-4,8-dimethyl-(4E,8E)-decadienoyl-CoA]-5-O-methyl-3-hydroxy-6-methyl-phthalide(4-)

ChEBI 167864

Formed in:
- NAD + (4E,8E)-10-(4-hydroxy-6-methoxy-7-methyl-3-oxo-1,3-dihydro-2-benzofuran-5-yl)-(3R)-hydroxy-4,8-dimethyldeca-4,8-dienoyl-CoA <=> NADH + H+ + (4E,8E)-10-(4-hydroxy-6-methoxy-7-methyl-3-oxo-1,3-dihydro-2-benzofuran-5-yl)-3-oxo-4,8-dimethyldeca-4,8-dienoyl-CoA (rxn56266)
- Acetyl-CoA + (2E,6E)-8-(4-hydroxy-6-methoxy-7-methyl-3-oxo-1,3-dihydro-2-benzofuran-5-yl)-2,6-dimethylocta-2,6-dienoyl-CoA <=> CoA + (4E,8E)-10-(4-hydroxy-6-methoxy-7-methyl-3-oxo-1,3-dihydro-2-benzofuran-5-yl)-3-oxo-4,8-dimethyldeca-4,8-dienoyl-CoA (rxn56267)